Caption: Schematic of S1P signaling. S1P is a blood-borne lipid mediator. It is less abundant in tissue fluids. This results in an S1P gradient, which is important in immune cell trafficking. Most of the biological effects of S1P are mediated by signaling through the cell surface receptors (S1P1–5), which are coupled to heterotrimeric G proteins and Rac or Rho to control various downstream signaling effectors. In the vascular system, S1P regulates angiogenesis, vascular stability and permeability. In the immune system, it is a major regulator of trafficking of T and B cells. S1P interaction with its receptor is needed for the egress of immune cells from the lymphoid organs (such as thymus and lymph nodes) into the lymphatic vessels. S1P is generated by the conversion of ceramide to sphingosine by the enzyme ceramidase. The subsequent conversion of sphingosine to S1P is catalyzed by SKs 1 and 2. S1P is cleaved irreversibly to hexadecenal and PE, by S1P lyase, which is the degradation pathway.
Paper: Sphingosine 1-phosphate signaling impacts lymphocyte migration, inflammation and infection. Irina V. Tiper, et al. Pathog Dis. 2016 Aug 1;74(6):ftw063. PMC5985508, F1
Pathway figure: Schematic of S1P signaling
